CCAR2: pathway-derived functional interactions
Reactome functional interaction network. Organism: Homo sapiens.

CCAR2 inhibits (-) [inhibition, same complex, shared input] SIRT1.
CCAR2 inhibits (-) [inhibition] DNAJB1, HSF1, HSPA1B, HSPA8.
CCAR2 inhibits (-) and is acted on by [activation, inhibition] RPS19BP1.
CCAR2 is acted on by [catalysis] ATM, ATR.
CCAR2 is acted on by [expression control] ELF1, GABPA.